2,6-Diamino-4-nitrotoluene (cpd15103) in ModelSEED biochemistry

formula C7H9N3O2, charge 0, mass 167.0; SMILES Cc1c(N)cc([N+](=O)[O-])cc1N; InChIKey SPOWAUDUGZVURQ-UHFFFAOYSA-N

KEGG C16397

Formed in:
- 3 NADH + 3 H+ + 2-Amino-4,6-dinitrotoluene => 2 H2O + 3 NAD + 2,6-Diamino-4-nitrotoluene (rxn07834, EC 1.7.1.-)
Consumed in:
- 2,6-Diamino-4-nitrotoluene <=> 2,4,6-Triaminotoluene (rxn07820)